MNXR112010: S-adenosyl-L-methionine:D-cathine N-methyltransferase

Reaction: S-adenosyl-L-homocysteine (MNXM1102167) + (1S,2S)-pseudoephedrine (MNXM7716) = S-adenosyl-L-methionine (MNXM1363767) + cathine (MNXM5856)
Mass and charge balanced.
Compounds:
- S-adenosyl-L-homocysteine (MNXM1102167; chebi:57856), C14H20N6O5S, charge 0, SMILES NC1=NC=NC2=C1N=CN2[C@@H]1O[C@H](CSCC[C@H]([NH3+])C(=O)[O-])[C@@H](O)[C@H]1O
- (1S,2S)-pseudoephedrine (MNXM7716; chebi:132296), C10H16NO, charge 1, SMILES C[NH2+][C@@H](C)[C@@H](O)C1=CC=CC=C1
- S-adenosyl-L-methionine (MNXM1363767; chebi:59789), C15H23N6O5S, charge 1, SMILES C[S+](CC[C@H]([NH3+])C(=O)[O-])C[C@H]1O[C@@H](N2C=NC3=C2N=CN=C3N)[C@H](O)[C@@H]1O
- cathine (MNXM5856; chebi:4109), C9H13NO, charge 0, SMILES C[C@H](N)[C@@H](O)C1=CC=CC=C1
EC numbers: 2.1.1.-; 2.1.1.M76

The same reaction in each source database:
- KEGG R08465 (S-adenosyl-L-methionine:D-cathine N-methyltransferase): D-Cathine + S-Adenosyl-L-methionine <=> (+)-(1S,2S)-Pseudoephedrine + S-Adenosyl-L-homocysteine
- MetaCyc RXN-9342: S-adenosyl-L-methionine + (1S,2S)-norpseudoephedrine => (1S,2S)-pseudoephedrine + S-adenosyl-L-homocysteine + H+
- ModelSEED rxn12110 (S-Adenosyl-L-methionine:D-cathine N-methyltransferase; R08465): S-Adenosyl-L-methionine + Cathine = S-Adenosyl-homocysteine + H+ + (+)-Pseudoephedrine
